Regulated entity: Inner_mitochondrial_membrane
Type: complex
Organism: Homo sapiens
Identifier: SIGNOR-C411
Members: phosphatidylethanolamine, cardiolipin, phosphatidylcholine

Curated causal relations that act on it:
1. cardiolipin (small molecule) is a component of Inner_mitochondrial_membrane (complex).
  Evidence (PMID 25627476; Homo sapiens): The lipid composition of the IMM varies from that of the OMM. PC and PE are still the most abundant phospholipids in the IMM, comprising about 75 % of total lipids. One of the biggest differences between OMM and IMM lipid composition is the greater concentration of CL that is found in the IMM. Here, CL makes up about 15–20 % of the total phospholipid mass
2. phosphatidylcholine (chemical) is a component of Inner_mitochondrial_membrane (complex).
  Evidence (PMID 25627476; Homo sapiens): The lipid composition of the IMM varies from that of the OMM. PC and PE are still the most abundant phospholipids in the IMM, comprising about 75 % of total lipids. One of the biggest differences between OMM and IMM lipid composition is the greater concentration of CL that is found in the IMM. Here, CL makes up about 15–20 % of the total phospholipid mass
3. phosphatidylethanolamine (chemical) is a component of Inner_mitochondrial_membrane (complex).
  Evidence (PMID 25627476; Homo sapiens): The lipid composition of the IMM varies from that of the OMM. PC and PE are still the most abundant phospholipids in the IMM, comprising about 75 % of total lipids. One of the biggest differences between OMM and IMM lipid composition is the greater concentration of CL that is found in the IMM. Here, CL makes up about 15–20 % of the total phospholipid mass